Chorismate biosynthesis in Brucella melitensis biotype 1 (strain ATCC 23456 / CCUG 17765 / NCTC 10094 / 16M)

Class: Metabolic intermediate biosynthesis

Sub-pathway: chorismate from D-erythrose 4-phosphate and phosphoenolpyruvate
Step 2 of 7: 3-dehydroquinate synthase, gene aroB (BMEI0043), UniProt P63615, EC 4.2.3.4
  7-phospho-2-dehydro-3-deoxy-D-arabino-heptonate = 3-dehydroquinate + phosphate [RHEA:21968]
  Cofactors: NAD(+), Co(2+), Zn(2+)
  Location: Cytoplasm
  Function: Catalyzes the conversion of 3-deoxy-D-arabino-heptulosonate 7-phosphate (DAHP) to dehydroquinate (DHQ).
  Evidence for the pathway: by sequence model
Step 3 of 7: 3-dehydroquinate dehydratase, gene aroQ (BMEI1061), UniProt Q8YGU6, EC 4.2.1.10
  3-dehydroquinate = 3-dehydroshikimate + H2O [RHEA:21096]
  Function: Catalyzes a trans-dehydration via an enolate intermediate.
  Evidence for the pathway: by sequence model
Step 4 of 7: Shikimate dehydrogenase (NADP(+)), gene aroE (BMEI2058), UniProt Q8YE20, EC 1.1.1.25
  shikimate + NADP(+) = 3-dehydroshikimate + NADPH + H(+) [RHEA:17737]
  Function: Involved in the biosynthesis of the chorismate, which leads to the biosynthesis of aromatic amino acids. Catalyzes the reversible NADPH linked reduction of 3-dehydroshikimate (DHSA) to yield shikimate (SA).
  Evidence for the pathway: by sequence model
Step 6 of 7: 3-phosphoshikimate 1-carboxyvinyltransferase, gene aroA (BMEI1917), UniProt Q8YEG1, EC 2.5.1.19
  3-phosphoshikimate + phosphoenolpyruvate => 5-O-(1-carboxyvinyl)-3-phosphoshikimate + phosphate [RHEA:21256]
  Location: Cytoplasm
  Function: Catalyzes the transfer of the enolpyruvyl moiety of phosphoenolpyruvate (PEP) to the 5-hydroxyl of shikimate-3-phosphate (S3P) to produce enolpyruvyl shikimate-3-phosphate and inorganic phosphate.
  Evidence for the pathway: by sequence model
Step 7 of 7: Chorismate synthase, gene aroC (BMEI1506), UniProt P63607, EC 4.2.3.5
  5-O-(1-carboxyvinyl)-3-phosphoshikimate = chorismate + phosphate [RHEA:21020]
  Cofactors: FMNH2
  Evidence for the pathway: by sequence model
